Relations of Homo sapiens OR4M2 in Comparative Toxicogenomics Database, through Pathway Commons
Pathway Commons computed the links between genes from records about chemicals. Many just mean that two genes share a chemical or a treatment in the cited papers.

OR4M2 is affected by CGP 52608 [PMID 28238834]; aflatoxin B1 [PMID 27153756]; benzo[a]pyrene [PMID 27901495]; valproic acid [PMID 29154799].
OR4M2 is in a complex with RORA.